A compound

Properties:
- Formula: C22H33NO2
- Exact mass: 343.2511
- Mol weight: 343.50

Pathways:
- Biosynthesis of alkaloids derived from terpenoid and polyketide (map01066)

Classification:
- Phytochemical compounds > Alkaloids > Alkaloids derived by amination reactions > Terpenoid alkaloids

The compound described above: Atisine
KEGG compound C08660

Cross-references:
- CAS: 466-43-3
- PubChem: 10853
- KNApSAcK: C00001616
- NIKKAJI: J12.048K
